# carboxypeptidase D
KEGG ortholog K07752
Symbol: CPD
EC: 3.4.17.22

## Functional classification
KEGG Orthology (KO) > Brite Hierarchies > Protein families: metabolism > Peptidases and inhibitors
Enzymes > 3. Hydrolases > 3.4  Acting on peptide bonds (peptidases) > 3.4.17  Metallocarboxypeptidases > 3.4.17.22  metallocarboxypeptidase D
Peptidases and inhibitors > Metallo peptidases > Family M14: carboxypeptidase A family

## Genes in model organisms
Homo sapiens (human): CPD
Mus musculus (house mouse): Cpd
Drosophila melanogaster (fruit fly): svr
Caenorhabditis elegans (nematode): cpd-1
Rattus norvegicus (rat): Cpd
Danio rerio (zebrafish): cpda

## Cross-references
GO: 0004181 0004185

## References
Kuroki K et al. gp180, a host cell glycoprotein that binds duck hepatitis B virus particles, is encoded by a member of the carboxypeptidase gene family. J Biol Chem 270:15022-8 (1995) PMID:7797483
Eng FJ et al. gp180, a protein that binds duck hepatitis B virus particles, has metallocarboxypeptidase D-like enzymatic activity. J Biol Chem 273:8382-8 (1998) PMID:9525948
Sidyelyeva G and Fricker LD. Characterization of Drosophila carboxypeptidase D. J Biol Chem 277:49613-20 (2002) doi:10.1074/jbc.M209652200
